Cry2 (MGI:MGI:1270859)
GO-CAM causal activity model. Organism: Mus musculus.

Annotated activities:
- Cry2 acts causally upstream of or within protein import into nucleus [PMID 15689618]
- Cry2 acts causally upstream of or within circadian rhythm [PMID 12024206]
- Cry2 has protein binding; input Kpna4 [PMID 15689618]
- Cry2 has protein binding; input Kpna6 [PMID 15689618]
Other statements:
- Cry2 (located in nucleus) [PMID 15689618]